# The Mitochondrial (double stranded) RNA Transport System M-RNA-TS (TC 9.C.25)

Transporter Classification Database family. Class 9: Incompletely Characterized Transport Systems; subclass 9.C: Functionally characterized transporters lacking identified sequences.

The Mitochondrial double stranded RNA Transport System M-RNA-TS Several mitochondrial proteins have been imiplicated in the process of export of dsRNA from the mitochondrial matrix to the cytoplasm, but it is not yet cleas which of these proteins play primary roles (Krieger et al. 2024; Dhir et al. 2018). Mitochondria are descendants of endosymbiotic bacteria and retain essential prokaryotic features such as a compact circular genome. Consequently, in mammals, mitochondrial DNA is subjected to bidirectional transcription that generates overlapping transcripts, which are capable of forming long double-stranded RNA structures1,2. However, to our knowledge, mitochondrial double-stranded RNA has not been previously characterized in vivo. Here we describe the presence of a highly unstable native mitochondrial double-stranded RNA species at single-cell level and identify key roles for the degradosome components mitochondrial RNA helicase SUV3 and polynucleotide phosphorylase PNPase in restricting the levels of mitochondrial double-stranded RNA. Loss of either enzyme results in massive accumulation of mitochondrial double-stranded RNA that escapes into the cytoplasm in a PNPase-dependent manner. This process engages an MDA5-driven antiviral signalling pathway that triggers a type I interferon response. Consistent with these data, patients carrying hypomorphic mutations in the gene PNPT1, which encodes PNPase, display mitochondrial double-stranded RNA accumulation coupled with upregulation of interferon-stimulated genes and other markers of immune activation. The localization of PNPase to the mitochondrial inter-membrane space and matrix suggests that it has a dual role in preventing the formation and release of mitochondrial double-stranded RNA into the cytoplasm. This in turn prevents the activation of potent innate immune defence mechanisms that have evolved to protect vertebrates against microbial and viral attack (Dhir et al. 2018).